Regulon: MhpR regulon
Species: Escherichia coli K-12 MG1655
Database: RegulonDB 14.5
Description: MhpR, "hydroxyphenylpropionate regulator," participates in controlling the expression of several genes involved in degradation of phenylpropionate (PP) MhpR is able to bind to its DNA-binding site even in the absence of inducer; however, increasing concentrations of inducer improve the binding strength of MhpR. 3-(2,3-Dihydroxyphenyl)propionate (DHPP) and 3-hydroxyphenylpropionate (3HPP), two intermediates of the metabolic pathways, are the principal inducers of MhpR. The third inducer, phenylpropionate (PP), acts synergistically with DHPP and 3HPP. This protein, which belongs to the IclR family of transcriptional regulators, has a helix-turn-helix motif to bind DNA in its N-terminal domain and a 22-residue motif, specific to an IclR subfamily, in its C-terminal domain MhpR is necessary to recruit CRP to the regulatory region of the mhp operon, where both proteins activate transcription. The mhpR gene, which is located downstream of the genes it regulates and in the opposite direction, appears to be expressed constitutively.
Encoded by: mhpR
Also called: MhpR
Active forms: DNA-binding transcriptional activator MhpR-3-(3-hydroxyphenyl)propanoate
Effectors that activate it: 3-(3-hydroxyphenyl)propanoate
Regulator type: transcription factor
Targets: 6 genes (6 activated, 0 repressed, 0 both)
Sequences: binding site in capitals, flanks in lower case

Regulated transcription units and genes:
- mhpABCDFE (promoter mhpAp, sigma70): mhpA, 3-(3-hydroxyphenyl)propanoate hydroxylase; mhpB, 3-carboxyethylcatechol 2,3-dioxygenase; mhpC, 2-hydroxy-6-ketonona-2,4-dienedioate hydrolase; mhpD, 2-hydroxypentadienoate hydratase; mhpF, acetaldehyde dehydrogenase (acetylating) MhpF; mhpE, 4-hydroxy-2-oxovalerate aldolase
    activator when bound to 3-(3-hydroxyphenyl)propanoate, site aaacaacgtgGTGCACCTGGTGCACattcgggcat at -58.0 from the transcription start; confirmed evidence (a person inferred or reviewed a computer inference of sequence function based on similarity to a consensus sequence.; binding of cellular extracts; site mutation; gene expression analysis). PMID 12748194
